Pentose phosphate pathway in Salmonella schwarzengrund (strain CVM19633)

Class: Carbohydrate degradation

Sub-pathway: D-ribulose 5-phosphate from D-glucose 6-phosphate (oxidative stage)
Step 2 of 3: 6-phosphogluconolactonase, gene pgl (SeSA_A0935), UniProt B4TQT0, EC 3.1.1.31
  6-phospho-D-glucono-1,5-lactone + H2O = 6-phospho-D-gluconate + H(+) [RHEA:12556]
  Function: Catalyzes the hydrolysis of 6-phosphogluconolactone to 6-phosphogluconate.
  Evidence for the pathway: by sequence model
